Organism: Natronomonas pharaonis (strain ATCC 35678 / DSM 2160 / CIP 103997 / JCM 8858 / NBRC 14720 / NCIMB 2260 / Gabara) (Halobacterium pharaonis)

Member: Bifunctional protein FolD, gene folD (NP_2054A), UniProt Q3IRX3, EC 1.5.1.5, 3.5.4.9
  (6R)-5,10-methylene-5,6,7,8-tetrahydrofolate + NADP(+) = (6R)-5,10-methenyltetrahydrofolate + NADPH [RHEA:22812]
  (6R)-5,10-methenyltetrahydrofolate + H2O = (6R)-10-formyltetrahydrofolate + H(+) [RHEA:23700]
  Evidence for the pathway: by sequence model
Member: Serine hydroxymethyltransferase, gene glyA (NP_2050A), UniProt Q3IRX5, EC 2.1.2.1
  (6R)-5,10-methylene-5,6,7,8-tetrahydrofolate + glycine + H2O = (6S)-5,6,7,8-tetrahydrofolate + L-serine [RHEA:15481]
  Cofactors: pyridoxal 5'-phosphate
  Location: Cytoplasm
  Evidence for the pathway: by sequence model

Pathway: tetrahydrofolate interconversion (one-carbon metabolism) in Natronomonas pharaonis (strain ATCC 35678 / DSM 2160 / CIP 103997 / JCM 8858 / NBRC 14720 / NCIMB 2260 / Gabara) (Halobacterium pharaonis).
